Reaction: Lyxulose + H(+) + NADPH = NADP(+) + xylitol
Mass and charge balanced.
Compounds:
- Lyxulose (MNXM1371094; chebi:165240), C5H10O5, charge 0, SMILES OCC1(O)OC[C@H](O)[C@H]1O
- H(+) (MNXM1; mnx:PROTON), H, charge 1, SMILES [H+]
- NADPH (MNXM738702; chebi:57783), C21H26N7O17P3, charge -4, SMILES NC(=O)C1=CN([C@@H]2O[C@H](COP(=O)([O-])OP(=O)([O-])OC[C@H]3O[C@@H](N4C=NC5=C4N=CN=C5N)[C@H](OP(=O)([O-])[O-])[C@@H]3O)[C@@H](O)[C@H]2O)C=CC1
- NADP(+) (MNXM5; chebi:58349), C21H25N7O17P3, charge -3, SMILES NC(=O)C1=CC=C[N+]([C@@H]2O[C@H](COP(=O)([O-])OP(=O)([O-])OC[C@H]3O[C@@H](N4C=NC5=C4N=CN=C5N)[C@H](OP(=O)([O-])[O-])[C@@H]3O)[C@@H](O)[C@H]2O)=C1
- xylitol (MNXM737068; chebi:17151), C5H12O5, charge 0, SMILES OC[C@@H](O)[C@H](O)[C@@H](O)CO

The same reaction in each source database:
- KEGG: Xylitol + NADP+ <=> L-Xylulose + NADPH + H+
- ModelSEED: NADP + Xylitol = NADPH + H+ + L-Lyxulose

Names: xylitol:NADP+ 4-oxidoreductase (L-xylulose-forming); Xylitol:NADP+ 4-oxidoreductase (L-xylulose-forming); L-xylulose reductase; R01904; xylitol dehydrogenase; rxn431_x
EC numbers: 1.1.1.10 (L-xylulose reductase)
Source identifiers: KEGG R01904, ModelSEED rxn01392, ModelSEED rxn33066
MetaNetX MNXR198167
